Regulated operon: ybcL
Organism: Bacillus subtilis 168
Source: DBTBS 4.1

Genes
Genes Synonyms Direction Genome position Function COG ID
ybcL
+ 211859..213031 COG2814G

Operon evidence: Northern blotting (1.2 kb transcript)
Reference: BSORF

Promoters

No Data

Terminator

Terminator sequence Absolute position Position from stop codon Free energy [kcal/mol] Downstream of
TCTAACATCCGCTCGTTATACAAGCGGGTGTTTTTTTTAGCGTAG
     >>>>>>>>>>>   <<<<<<<<<<<
213047..213071
16..40
-14.3
ybcL
